Pathway: geranylgeranyl diphosphate biosynthesis
Organism: Mycobacterium tuberculosis (strain ATCC 25618 / H37Rv)

Class: Isoprenoid biosynthesis

Sub-pathway: geranylgeranyl diphosphate from farnesyl diphosphate and isopentenyl diphosphate
Step 1 of 1: Nonaprenyl diphosphate synthase, gene grcC1 (Rv0562), UniProt O06428, EC 2.5.1.85, 2.5.1.10, 2.5.1.29
  isopentenyl diphosphate + (2E)-geranyl diphosphate => (2E,6E)-farnesyl diphosphate + diphosphate [RHEA:19361] PMID:23091471, PMID:32495977
  isopentenyl diphosphate + (2E,6E)-farnesyl diphosphate => (2E,6E,10E)-geranylgeranyl diphosphate + diphosphate [RHEA:17653] PMID:23091471, PMID:30301210, PMID:32495977
  5 isopentenyl diphosphate + (2E,6E,10E)-geranylgeranyl diphosphate => all-trans-nonaprenyl diphosphate + 5 diphosphate [RHEA:27594] PMID:32495977
  Cofactors: Mg(2+)
  Evidence for the pathway: experimental (PMID:32495977)
Step 1 of 1: Geranylgeranyl diphosphate synthase, gene idsB (Rv3383c), UniProt O50410, EC 2.5.1.29
  isopentenyl diphosphate + (2E,6E)-farnesyl diphosphate => (2E,6E,10E)-geranylgeranyl diphosphate + diphosphate [RHEA:17653] PMID:23091471
  Cofactors: Mg(2+)
  Evidence for the pathway: experimental (PMID:23091471)
